Category: Solute carrier family 4
Organism: Homo sapiens
Source: HGNC, mainclass

Members (10):
1. SLC4A1, SLC4A10, SLC4A11, SLC4A2, SLC4A3, SLC4A4, SLC4A5, SLC4A7, SLC4A8, SLC4A9